Organism: Lactobacillaceae
Source: RegPrecise 3
Regulator type: Transcription factor
Regulation mode: repressor
Genomes: Leuconostoc mesenteroides subsp. mesenteroides ATCC 8293 (5 genes); Oenococcus oeni PSU-1 (3 genes); Lactobacillus plantarum WCFS1 (3 genes); Lactobacillus johnsonii NCC 533 (2 genes); Lactobacillus acidophilus NCFM (3 genes); Pediococcus pentosaceus ATCC 25745 (5 genes); Lactobacillus sakei subsp. sakei 23K (6 genes); Lactobacillus delbrueckii subsp. bulgaricus ATCC BAA-365 (2 genes); Lactobacillus casei ATCC 334 (3 genes); Lactobacillus fermentum IFO 3956 (4 genes); Lactobacillus salivarius subsp. salivarius UCC118 (3 genes); Lactobacillus brevis ATCC 367 (6 genes); Lactobacillus helveticus DPC 4571 (2 genes); Lactobacillus reuteri JCM 1112 (5 genes); Lactobacillus rhamnosus GG (3 genes)
Most common sites: TTGTTAAAATTATCACTA, TTGTTTACAAAATCACAA, TTGTGAAATGGTTAACAA, TTATGCAAAAGTTCACAA, TTGTAAATAAGTTCACAT, ATGTGATTTATTATACAA

Regulated gene orthologs, most conserved first:
- adhE (Alcohol dehydrogenase (EC 1.1.1.1), Fe-dependent; Acetaldehyde dehydrogenase (EC 1.2.1.10)): 13 of 15 genomes (LEUM_0146, OEOE_1248, lp_3662, LJ1766, LBA0461, LSA0379, LBUL_1581, LSEI_0775, LAF_0277, LSL_1901, LVIS_0119, LAR_0310, LGG_00757)
- noxE (NADH oxidase (EC 1.6.99.3)): 7 of 15 genomes (LEUM_2067, lp_3449, LSA0802, LSEI_0285, LVIS_1558, LAR_0064, LGG_00325)
- rex (Redox-sensitive transcriptional regulator Rex): 5 of 15 genomes (LEUM_1774, LBUL_1498, LSL_1214, LVIS_0616, LAR_0341)
- adhB1 (Alcohol dehydrogenase (EC 1.1.1.1), Zn-dependent): 4 of 15 genomes (LEUM_1919, OEOE_0527, LSA1702, LVIS_1019)
- ldh (L-lactate dehydrogenase (EC 1.1.1.27)): 4 of 15 genomes (LJ0274, LBA0271, LSA1606, lhv_0289)
- butA (2,3-butanediol dehydrogenase, S-alcohol forming, (R)-acetoin-specific (EC 1.1.1.4)): 3 of 15 genomes (LEUM_0145, OEOE_0693, LAF_1480)
- dhaT (1,3-propanediol dehydrogenase (EC 1.1.1.202)): 3 of 15 genomes (lp_3051, LSA0122, LAR_0029)
- rex2 (Redox-sensitive transcriptional regulator Rex paralog): 3 of 15 genomes (LSA0848, LSEI_1250, LGG_01260)
- gldA (Glycerol dehydrogenase (EC 1.1.1.6)): 3 of 15 genomes (LAF_0639, LVIS_2165, LAR_1724)
- ackA (Acetate kinase (EC 2.7.2.1)): 2 of 15 genomes (LBA0463, lhv_0497)
- adhB2 (Alcohol dehydrogenase (EC 1.1.1.1), Zn-dependent): 2 of 15 genomes (LSL_1748, LVIS_0911)
- pncB (Nicotinate phosphoribosyltransferase (EC 2.4.2.11)): 1 of 15 genomes (PEPE_1525)
- nadE (NAD synthetase (EC 6.3.1.5)): 1 of 15 genomes (PEPE_1524)
- adhB (Alcohol dehydrogenase (EC 1.1.1.1), Zn-dependent): 1 of 15 genomes (LAF_1372)

Regulog: Rex - Lactobacillaceae
Biological process: Energy metabolism
Effector: NADH
Regulator family: Rex
